Caption: Schematic depicting cholesterol synthesis and the negative feedback pathway that controls LDL and cholesterol production.LDL receptor mutations resulting in familial hypercholesterolemia are both the first and most well-understood cholesterol handling mutations. While familial hypercholesterolemia is a rare disease, untreated individuals suffer from an up to 20-fold increased risk for CAD and heightened risk of fatal heart attacks due to elevated LDL-cholesterol levels. Further mutations have been described in the LDL particle itself. More than 100 mutations have been characterized in APOB, a key recognition signal of the LDL particle used by LDL receptors (LDLR). Defects in APOB reduce LDLR uptake and impair the production of APOB containing lipoproteins.More recently, PCKS9 mutations have taken center stage due to their role in LDLR recycling. PCSK9 shares the same domain as LDLR on the plasma membrane. When both an LDLR and PCSK9 protein are taken up in the endosome, the LDL receptor is targeted for lysosomal degradation. However, when PCSK9 is not present, the LDL receptor is returned to the plasma membrane, where it can take up additional LDL particles. Both gain and loss of function PCSK9 mutations exist; gain-of-function mutations increase, while loss-of-function mutations decrease, serum LDL-cholesterol. The ‘cholesterol-sensing’ process involves intricate machinery in the endoplasmic reticulum (ER), including the sterol sensor SCAP and its partners insulin induced gene-1 (INSIG1) and sterol response element-binding protein (SREBP), which translate changes in ER cholesterol to altered gene expression.
Paper: Cholesterol—The Devil You Know; Ceramide—The Devil You Don’t. Trevor S. Tippetts, et al. Trends Pharmacol Sci. ;42(12):1082-1095. PMC8595778, F3
Pathway figure: Cholesterol—The Devil You Know; Ceramide—The Devil You Don’t
